EC 1.1.1.146: 11beta-hydroxysteroid dehydrogenase (BRENDA) (part 11 of 15)

Su, X.; Pradaux-Caggiano, F.; Thomas, M.P.; Szeto, M.W.; Halem, H.A.; Culler, M.D.; Vicker, N.; Potter, B.V. Discovery of adamantyl ethanone derivatives as potent 11beta-hydroxysteroid dehydrogenase type 1 (11beta-HSD1) inhibitors (2010), ChemMedChem, 5, 1026-1044.
Organisms: Homo sapiens
IC50: 0.000798 mM for 4-(2-adamantan-1-yl-2-oxoethoxy)-N,N-diethylbenzamide (pH not specified in the publication, 37°C); 0.00081 mM for 1-adamantan-1-yl-2-(4-chloro-phenylsulfanyl)ethanone (pH not specified in the publication, 37°C); 0.000876 mM for 3-(2-adamantan-1-yl-2-oxoethoxy)-N-phenylbenzamide (pH not specified in the publication, 37°C); 0.000894 mM for N-[4-(2-adamantan-1-yl-2-oxoethoxy)-2-fluoro-phenyl]acetamide (pH not specified in the publication, 37°C); 0.000897 mM for N-[4-(2-adamantan-1-yl-2-oxoethoxy)-3-methyl-phenyl]acetamide (pH not specified in the publication, 37°C); 0.000912 mM for 2-[4-(2-adamantan-1-yl-2-oxoethoxy)phenyl]-N-ethyl-acetamide (pH not specified in the publication, 37°C); 0.001 mM for 1-adamantan-1-yl-2-(4-chloro-phenoxy)ethanone (pH not specified in the publication, 37°C); 0.001047 mM for 3-(2-adamantan-1-yl-2-oxoethoxy)benzamide (pH not specified in the publication, 37°C); 0.00114 mM for 4-(2-adamantan-1-yl-2-oxoethoxy)-N-tert-butylbenzamide (pH not specified in the publication, 37°C); 0.001222 mM for 3-(2-adamantan-1-yl-2-oxoethoxy)-N-isopropylbenzamide (pH not specified in the publication, 37°C); 0.00135 mM for 1-adamantan-1-yl-2-(4-chloro-phenylmethanesulfonyl)ethanone (pH not specified in the publication, 37°C); 0.001438 mM for 1-adamantan-1-yl-2-(4-chloro-benzenesulfinyl)ethanone (pH not specified in the publication, 37°C); 0.001959 mM for 4-(2-adamantan-1-yl-2-oxoethoxy)-N-benzylbenzamide (pH not specified in the publication, 37°C); 0.002017 mM for 1-adamantan-1-yl-2-(4-tert-butyl-phenylmethanesulfonyl)ethanone (pH not specified in the publication, 37°C); 0.002037 mM for N-[3-(2-adamantan-1-yl-2-oxoethylsulfanyl)phenyl]acetamide (pH not specified in the publication, 37°C); 0.002069 mM for 1-adamantan-1-yl-2-(4-methylbenzyloxy)ethanone (pH not specified in the publication, 37°C); 0.002194 mM for 2-[4-(2-adamantan-1-yl-2-oxoethoxy)phenyl]-N-phenyl-acetamide (pH not specified in the publication, 37°C); 0.00251 mM for 1-adamantan-1-yl-2-p-tolyloxy-ethanone (pH not specified in the publication, 37°C); 0.00258 mM for [4-(2-Adamantan-1-yl-2-oxoethoxy)phenyl]acetic acid methyl ester (pH not specified in the publication, 37°C); 0.002975 mM for 1-adamantan-1-yl-2-(2,4-dichloro-benzylsulfanyl)ethanone (pH not specified in the publication, 37°C); 0.004755 mM for 1-adamantan-1-yl-2-(2-methylbenzothiazol-5-yloxy)ethanone (pH not specified in the publication, 37°C); 0.0049 mM for 1-adamantan-1-yl-2-(biphenyl-4-yloxy)ethanone (pH not specified in the publication, 37°C); 0.005236 mM for 1-adamantan-1-yl-2-(4-trifluoromethyl-phenoxy)ethanone (pH not specified in the publication, 37°C); 0.0058 mM for 1-(2,4-dichlorophenyl)-2-(2-methylbenzo[d]thiazol-5-ylamino)-ethanone (pH not specified in the publication, 37°C); 0.0064 mM for 1-(4-chlorophenyl)-2-(2-methylbenzo[d]thiazol-5-ylamino)ethanone (pH not specified in the publication, 37°C); 0.00672 mM for 1-adamantan-1-yl-2-p-tolylsulfanyl-ethanone (pH not specified in the publication, 37°C); 0.009379 mM for 1-adamantan-1-yl-2-(3,4-dimethoxy-phenoxy)ethanone (pH not specified in the publication, 37°C)
Source tissue: adipose tissue; liver
Cloning: expressed in HEK-293 cell
Names used: 11beta-hydroxysteroid dehydrogenase type 1

Ge, R.; Huang, Y.; Liang, G.; Li, X. 11beta-hydroxysteroid dehydrogenase type 1 inhibitors as promising therapeutic drugs for diabetes: status and development (2010), Curr. Med. Chem., 17, 412-422.
Organisms: Homo sapiens, Mus musculus
Substrates and products: cortisone + NADPH + H+ -> cortisol + NADP+ [Mus musculus, Homo sapiens]
Inhibitors (-): 1-[(4-methylphenyl)sulfonyl]-4-[3-(trifluoromethyl)pyridin-2-yl]piperazine [Homo sapiens]; 1-[(4-tert-butylphenyl)sulfonyl]-4-(5-nitropyridin-2-yl)piperazine [Homo sapiens]; 1-[1-(3,4-dimethylbenzoyl)piperidin-4-yl]-1,3-dihydro-2H-benzimidazol-2-one [Homo sapiens]; 1-[1-(3-methoxy-4-methylbenzoyl)piperidin-4-yl]-1,3-dihydro-2H-benzimidazol-2-one [Homo sapiens]; 2-(2,4-dibromophenoxy)-N-[3-(1-hydroxyethyl)phenyl]propanamide [Homo sapiens, Mus musculus]; 2-(2-hydroxyphenyl)-2,3-dihydro-4H-chromen-4-one [Homo sapiens]; 2-(2-[[(3-chloro-2-methylphenyl)sulfonyl]amino]-1,3-thiazol-4-yl)-N,N-diethylacetamide [Homo sapiens]; 2-(4-hydroxyphenyl)-2,3-dihydro-4H-chromen-4-one [Homo sapiens]; 3,5-dichloro-N-(2-methyl-1,3-benzothiazol-5-yl)benzamide [Homo sapiens]; 3-(3-chlorobiphenyl-4-yl)-5-[1-(4-chlorophenyl)cyclobutyl]-4-methyl-4H-1,2,4-triazole [Homo sapiens, Mus musculus]; 3-chloro-2-methyl-N-(9-oxo-9H-fluoren-3-yl)benzenesulfonamide [Homo sapiens]; 3-[1-(4-chlorophenyl)cyclobutyl]-5,6,7,8,9,10-hexahydro[1,2,4]triazolo[4,3-a]azocine [Homo sapiens, Mus musculus]; 4-(1-benzofuran-2-ylcarbonyl)-5-(2-fluorophenyl)-3-hydroxy-1-[5-[(4-methylbenzyl)sulfanyl]-1,3,4-thiadiazol-2-yl]-1,5-dihydro-2H-pyrrol-2-one [Homo sapiens]; 4-chloro-2-[(furan-2-ylmethyl)amino]-5-sulfamoylbenzoic acid [Homo sapiens, Mus musculus]; 4-methyl-3-phenyl-5-(tricyclo[3.3.1.13,7]dec-1-yl)-4H-1,2,4-triazole [Homo sapiens, Mus musculus]; 4-propyl-N-[2-(thiophen-2-yl)ethyl]benzenesulfonamide [Homo sapiens]; 7-hydroxy-2-(2-hydroxyethyl)-6-(3-methylbut-2-en-1-yl)-3-oxo-2,3-dihydro-1H-isoindol-5-yl 2,4-dihydroxy-6-methylbenzoate [Homo sapiens]; 7-hydroxy-6-(3-methylbut-2-en-1-yl)-3-oxo-2,3-dihydro-1H-isoindol-5-yl 2,4-dihydroxy-6-methylbenzoate [Homo sapiens]; carbenoxolone [Homo sapiens]; ethyl 5-[[(2,5-dimethylphenyl)sulfonyl]amino]-2-propyl-1-benzofuran-3-carboxylate [Homo sapiens]; glycyrrhetinic acid [Homo sapiens]; gossypol [Homo sapiens]; N'-[(E)-(2,4-dihydroxy-6-methylphenyl)methylidene]-2,3-dihydro-1,4-benzodioxine-2-carbohydrazide [Homo sapiens, Mus musculus]; N'-[(E)-(2,4-dihydroxy-6-methylphenyl)methylidene]-2-(3-methylphenoxy)acetohydrazide [Homo sapiens]; N'-[(E)-(5-bromo-2-hydroxyphenyl)methylidene]-2-([5-[(phenylamino)methyl]-4-(prop-2-en-1-yl)-4H-1,2,4-triazol-3-yl]sulfanyl)propanehydrazide [Homo sapiens]; N-(3-chloro-4-hydroxynaphthalen-1-yl)-2,4-dimethylbenzenesulfonamide [Homo sapiens]; N-[(5-hydroxy-1,3,3-trimethylcyclohexyl)methyl]dibenzo[b,d]furan-2-sulfonamide [Homo sapiens, Mus musculus]
IC50: for N-[(5-hydroxy-1,3,3-trimethylcyclohexyl)methyl]dibenzo[b,d]furan-2-sulfonamide (IC50 value between 0.00044 to 0.00848 mM, pH not specified in the publication, temperature not specified in the publication) [Mus musculus]; for 2-(2,4-dibromophenoxy)-N-[3-(1-hydroxyethyl)phenyl]propanamide (IC50 value between 0.00044 to 0.00848 mM, pH not specified in the publication, temperature not specified in the publication) [Mus musculus]; for N'-[(E)-(2,4-dihydroxy-6-methylphenyl)methylidene]-2,3-dihydro-1,4-benzodioxine-2-carbohydrazide (IC50 value between 0.00044 to 0.00848 mM, pH not specified in the publication, temperature not specified in the publication) [Mus musculus]; for 4-chloro-2-[(furan-2-ylmethyl)amino]-5-sulfamoylbenzoic acid (IC50 value between 0.00044 to 0.00848 mM, pH not specified in the publication, temperature not specified in the publication) [Mus musculus]; for N-[(5-hydroxy-1,3,3-trimethylcyclohexyl)methyl]dibenzo[b,d]furan-2-sulfonamide (IC50 value between 0.00085 to 0.00798 mM, pH not specified in the publication, temperature not specified in the publication) [Homo sapiens]; for 2-(2,4-dibromophenoxy)-N-[3-(1-hydroxyethyl)phenyl]propanamide (IC50 value between 0.00085 to 0.00798 mM, pH not specified in the publication, temperature not specified in the publication) [Homo sapiens]; for ethyl 5-[[(2,5-dimethylphenyl)sulfonyl]amino]-2-propyl-1-benzofuran-3-carboxylate (IC50 value between 0.00085 to 0.00798 mM, pH not specified in the publication, temperature not specified in the publication) [Homo sapiens]; for N-(3-chloro-4-hydroxynaphthalen-1-yl)-2,4-dimethylbenzenesulfonamide (IC50 value between 0.00085 to 0.00798 mM, pH not specified in the publication, temperature not specified in the publication) [Homo sapiens]; for 4-(1-benzofuran-2-ylcarbonyl)-5-(2-fluorophenyl)-3-hydroxy-1-[5-[(4-methylbenzyl)sulfanyl]-1,3,4-thiadiazol-2-yl]-1,5-dihydro-2H-pyrrol-2-one (IC50 value between 0.00085 to 0.00798 mM, pH not specified in the publication, temperature not specified in the publication) [Homo sapiens]; for N'-[(E)-(2,4-dihydroxy-6-methylphenyl)methylidene]-2,3-dihydro-1,4-benzodioxine-2-carbohydrazide (IC50 value between 0.00085 to 0.00798 mM, pH not specified in the publication, temperature not specified in the publication) [Homo sapiens]; for 4-chloro-2-[(furan-2-ylmethyl)amino]-5-sulfamoylbenzoic acid (IC50 value between 0.00085 to 0.00798 mM, pH not specified in the publication, temperature not specified in the publication) [Homo sapiens]; for N'-[(E)-(2,4-dihydroxy-6-methylphenyl)methylidene]-2-(3-methylphenoxy)acetohydrazide (IC50 value between 0.00085 to 0.00798 mM, pH not specified in the publication, temperature not specified in the publication) [Homo sapiens]; for N'-[(E)-(5-bromo-2-hydroxyphenyl)methylidene]-2-([5-[(phenylamino)methyl]-4-(prop-2-en-1-yl)-4H-1,2,4-triazol-3-yl]sulfanyl)propanehydrazide (IC50 value between 0.00085 to 0.00798 mM, pH not specified in the publication, temperature not specified in the publication) [Homo sapiens]; for 3,5-dichloro-N-(2-methyl-1,3-benzothiazol-5-yl)benzamide (IC50 value between 0.0023 to 0.0032 mM, pH not specified in the publication, temperature not specified in the publication) [Homo sapiens]; for 4-propyl-N-[2-(thiophen-2-yl)ethyl]benzenesulfonamide (IC50 value between 0.0023 to 0.0032 mM, pH not specified in the publication, temperature not specified in the publication) [Homo sapiens]; for 3-chloro-2-methyl-N-(9-oxo-9H-fluoren-3-yl)benzenesulfonamide (IC50 value between 0.0023 to 0.0032 mM, pH not specified in the publication, temperature not specified in the publication) [Homo sapiens]; 0.000001 mM for 3-(3-chlorobiphenyl-4-yl)-5-[1-(4-chlorophenyl)cyclobutyl]-4-methyl-4H-1,2,4-triazole (pH not specified in the publication, temperature not specified in the publication) [Homo sapiens]; 0.0000013 mM for 3-[1-(4-chlorophenyl)cyclobutyl]-5,6,7,8,9,10-hexahydro[1,2,4]triazolo[4,3-a]azocine (pH not specified in the publication, temperature not specified in the publication) [Homo sapiens]
IC50: 0.0000014 mM for 3-(3-chlorobiphenyl-4-yl)-5-[1-(4-chlorophenyl)cyclobutyl]-4-methyl-4H-1,2,4-triazole (pH not specified in the publication, temperature not specified in the publication) [Mus musculus]; 0.000004 mM for 1-[(4-tert-butylphenyl)sulfonyl]-4-(5-nitropyridin-2-yl)piperazine (pH not specified in the publication, temperature not specified in the publication) [Homo sapiens]; 0.0000078 mM for 4-methyl-3-phenyl-5-(tricyclo[3.3.1.13,7]dec-1-yl)-4H-1,2,4-triazole (pH not specified in the publication, temperature not specified in the publication) [Homo sapiens]; 0.0000135 mM for 3-[1-(4-chlorophenyl)cyclobutyl]-5,6,7,8,9,10-hexahydro[1,2,4]triazolo[4,3-a]azocine (pH not specified in the publication, temperature not specified in the publication) [Mus musculus]; 0.000016 mM for 1-[(4-methylphenyl)sulfonyl]-4-[3-(trifluoromethyl)pyridin-2-yl]piperazine (pH not specified in the publication, temperature not specified in the publication) [Homo sapiens]; 0.000052 mM for 2-(2-[[(3-chloro-2-methylphenyl)sulfonyl]amino]-1,3-thiazol-4-yl)-N,N-diethylacetamide (pH not specified in the publication, temperature not specified in the publication) [Homo sapiens]; 0.000098 mM for 4-methyl-3-phenyl-5-(tricyclo[3.3.1.13,7]dec-1-yl)-4H-1,2,4-triazole (pH not specified in the publication, temperature not specified in the publication) [Mus musculus]; 0.0001 mM for 1-[1-(3,4-dimethylbenzoyl)piperidin-4-yl]-1,3-dihydro-2H-benzimidazol-2-one (pH not specified in the publication, temperature not specified in the publication) [Homo sapiens]; 0.00011 mM for 1-[1-(3-methoxy-4-methylbenzoyl)piperidin-4-yl]-1,3-dihydro-2H-benzimidazol-2-one (pH not specified in the publication, temperature not specified in the publication) [Homo sapiens]; 0.00023 mM for 7-hydroxy-6-(3-methylbut-2-en-1-yl)-3-oxo-2,3-dihydro-1H-isoindol-5-yl 2,4-dihydroxy-6-methylbenzoate (pH not specified in the publication, temperature not specified in the publication) [Homo sapiens]; 0.00024 mM for 7-hydroxy-2-(2-hydroxyethyl)-6-(3-methylbut-2-en-1-yl)-3-oxo-2,3-dihydro-1H-isoindol-5-yl 2,4-dihydroxy-6-methylbenzoate (pH not specified in the publication, temperature not specified in the publication) [Homo sapiens]; 0.01 mM for 2-(2-hydroxyphenyl)-2,3-dihydro-4H-chromen-4-one (pH not specified in the publication, temperature not specified in the publication) [Homo sapiens]; 0.034 mM for 2-(4-hydroxyphenyl)-2,3-dihydro-4H-chromen-4-one (pH not specified in the publication, temperature not specified in the publication) [Homo sapiens]
Source tissue: adipose tissue [Mus musculus, Homo sapiens]; brain [Mus musculus, Homo sapiens]; liver [Mus musculus, Homo sapiens]
Names used: 11beta-hydroxysteroid dehydrogenase type 1 [Mus musculus, Homo sapiens]

Torres-Piedra, M.; Ortiz-Andrade, R.; Villalobos-Molina, R.; Singh, N.; Medina-Franco, J.L.; Webster, S.P.; Binnie, M.; Navarrete-Vazquez, G.; Estrada-Soto, S. A comparative study of flavonoid analogues on streptozotocin-nicotinamide induced diabetic rats: quercetin as a potential antidiabetic agent acting via 11beta-hydroxysteroid dehydrogenase type 1 inhibition (2010), Eur. J. Med. Chem., 45, 2606-2612.
Organisms: Homo sapiens
Protein: HSD11B1 (P28845)
Substrates and products: cortisone + NADPH + H+ -> cortisol + NADP+
Inhibitors (-): flavone; quercetin
IC50: for flavone (16% inhibition at 0.01 mM, cell-based assay, pH not specified in the publication, 37°C); for quercetin (27% inhibition at 0.01 mM, cell-based assay, pH not specified in the publication, 37°C)
Cloning: expressed in HEK-293 cell
Names used: 11-beta-hydroxysteroid dehydrogenase type1

Odermatt, A. Diazepane-acetamide derivatives as selective 11beta-hydroxysteroid dehydrogenase type 1 inhibitors (2009), Expert Opin. Ther. Pat., 19, 1477-1483.
Organisms: Homo sapiens
Substrates and products: cortisone + NADPH + H+ -> cortisol + NADP+
Inhibitors (-): 2-[4-(2,6-difluorobenzenesulfonyl)-[1,4]diazepan-1-yl]-1-(octahydroquinolin-1-yl)-ethanone
IC50: 0.000017 mM for 2-[4-(2,6-difluorobenzenesulfonyl)-[1,4]diazepan-1-yl]-1-(octahydroquinolin-1-yl)-ethanone (pH not specified in the publication, temperature not specified in the publication)
Localisation: endoplasmic reticulum lumen
Cloning: expressed in Escherichia coli
Names used: 11beta-hydroxysteroid dehydrogenase type 1

Zhang, L.; Shen, Y.; Zhu, H.J.; Wang, F.; Leng, Y.; Liu, J.K. Pentanol derivatives from basidiomycete Catathelasma imperiale and their 11beta-hydroxysteroid dehydrogenases inhibitory activity (2009), J. Antibiot., 62, 239-242.
Organisms: Homo sapiens, Mus musculus
Substrates and products: cortisone + NADPH + H+ -> cortisol + NADP+ [Mus musculus, Homo sapiens]
Cofactors: NADP+ [Mus musculus, Homo sapiens]
Inhibitors (-): (2S)-5-(acetyloxy)-2-hydroxypentyl acetate [Homo sapiens]; 2-oxopentane-1,5-diyl diacetate [Homo sapiens, Mus musculus]; 5-hydroxy-4-oxopentyl acetate [Homo sapiens, Mus musculus]
IC50: for 2-oxopentane-1,5-diyl diacetate (IC50 = 0.0287 mg/ml, pH not specified in the publication, temperature not specified in the publication) [Homo sapiens]; for 2-oxopentane-1,5-diyl diacetate (IC50 = 0.0304 mg/ml, pH not specified in the publication, temperature not specified in the publication) [Mus musculus]; for 5-hydroxy-4-oxopentyl acetate (IC50 = 0.0474 mg/ml, pH not specified in the publication, temperature not specified in the publication) [Homo sapiens]; for (2S)-5-(acetyloxy)-2-hydroxypentyl acetate (IC50 = 0.0623 mg/ml, pH not specified in the publication, temperature not specified in the publication) [Homo sapiens]; for 5-hydroxy-4-oxopentyl acetate (IC50 = 0.1492 mg/ml, pH not specified in the publication, temperature not specified in the publication) [Mus musculus]
Cloning: expressed in HEK-293 cell [Mus musculus, Homo sapiens]
Names used: 11beta-hydroxysteroid dehydrogenase 1 [Mus musculus, Homo sapiens]

Tagawa, N.; Yuda, R.; Kubota, S.; Wakabayashi, M.; Yamaguchi, Y.; Kiyonaga, D.; Mori, N.; Minamitani, E.; Masuzaki, H.; Kobayashi, Y. 17Beta-estradiol inhibits 11beta-hydroxysteroid dehydrogenase type 1 activity in rodent adipocytes (2009), J. Endocrinol., 202, 131-139.
Organisms: Mus musculus, Rattus norvegicus
Substrates and products: 11-dehydrocorticosterone + NADPH + H+ -> corticosterone + NADP+ [Mus musculus, Rattus norvegicus]
Inhibitors (-): 17beta-estradiol (non-competitive) [Mus musculus]; 17beta-estradiol [Rattus norvegicus]; 17beta-estradiol-3-acetate [Mus musculus]
KM: 0.00025 mM for 11-Dehydrocorticosterone (pH 7.4, 37°C) [Mus musculus]
Source tissue: 3T3-L1 cell [Mus musculus]; adipocyte [Rattus norvegicus]
Names used: 11-oxoreductase [Mus musculus, Rattus norvegicus]; 11beta-hydroxysteroid dehydrogenase type 1 [Mus musculus, Rattus norvegicus]

Veniant, M.M.; Hale, C.; Hungate, R.W.; Gahm, K.; Emery, M.G.; Jona, J.; Joseph, S.; Adams, J.; Hague, A.; Moniz, G.; Zhang, J.; Bartberger, M.D.; Li, V.; Syed, R.; Jordan, S.; Komorowski, R.; Chen, M.M.; Cupples, R.; Kim, K.W.; St Jean, D.J.; Johansson, L.; Henriksson, M.A.; Williams, M.; Vallgarda, J.; Fots, F.o.t.s.c. Discovery of a potent, orally active 11beta-hydroxysteroid dehydrogenase type 1 inhibitor for clinical study: identification of (S)-2-((1S,2S,4R)-bicyclo[2.2.1]heptan-2-ylamino)-5-isopropyl-5-methylthiazol-4(5H)-one (AMG 221) (2010), J. Med. Chem., 53, 4481-4487.
Organisms: Homo sapiens
Protein: HSD11B1 (P28845)
Inhibitors (-): (R)-2-((1R,2R,4S)-bicyclo[2.2.1]heptan-2-ylamino)-5-isopropyl-5-methylthiazol-4(5H)-one; (R)-2-((1R,2R,4S)-bicyclo[2.2.1]heptan-2-ylamino)-5-isopropylthiazol-4(5H)-one; (R)-2-((1S,2S,4R)-bicyclo[2.2.1]heptan-2-ylamino)-5-isopropyl-5-methylthiazol-4(5H)-one; (R)-2-((1S,2S,4R)-bicyclo[2.2.1]heptan-2-ylamino)-5-isopropylthiazol-4(5H)-one; (S)-2-((1R,2R,4S)-bicyclo[2.2.1]heptan-2-ylamino)-5-isopropyl-5-methylthiazol-4(5H)-one; (S)-2-((1R,2R,4S)-bicyclo[2.2.1]heptan-2-ylamino)-5-isopropylthiazol-4(5H)-one; (S)-2-((1S,2S,4R)-bicyclo[2.2.1]heptan-2-ylamino)-5-isopropyl-5-methylthiazol-4(5H)-one; (S)-2-((1S,2S,4R)-bicyclo[2.2.1]heptan-2-ylamino)-5-isopropylthiazol-4(5H)-one; 2-(bicyclo[2.2.1]hept-2-ylamino)-5-(propan-2-yl)-1,3-thiazol-4(5H)-one; 2-[(1S,2S,4R)-bicyclo[2.2.1]hept-2-ylamino]-5-methyl-5-(propan-2-yl)-1,3-thiazol-4(5H)-one
Ki: 0.000012 mM for (S)-2-((1S,2S,4R)-bicyclo[2.2.1]heptan-2-ylamino)-5-isopropylthiazol-4(5H)-one (pH not specified in the publication, temperature not specified in the publication); 0.0000128 mM for (S)-2-((1S,2S,4R)-bicyclo[2.2.1]heptan-2-ylamino)-5-isopropyl-5-methylthiazol-4(5H)-one (pH not specified in the publication, temperature not specified in the publication); 0.0000173 mM for 2-[(1S,2S,4R)-bicyclo[2.2.1]hept-2-ylamino]-5-methyl-5-(propan-2-yl)-1,3-thiazol-4(5H)-one (pH not specified in the publication, temperature not specified in the publication); 0.0000278 mM for (S)-2-((1R,2R,4S)-bicyclo[2.2.1]heptan-2-ylamino)-5-isopropyl-5-methylthiazol-4(5H)-one (pH not specified in the publication, temperature not specified in the publication); 0.0000306 mM for (R)-2-((1S,2S,4R)-bicyclo[2.2.1]heptan-2-ylamino)-5-isopropyl-5-methylthiazol-4(5H)-one (pH not specified in the publication, temperature not specified in the publication); 0.0000472 mM for (R)-2-((1R,2R,4S)-bicyclo[2.2.1]heptan-2-ylamino)-5-isopropyl-5-methylthiazol-4(5H)-one (pH not specified in the publication, temperature not specified in the publication); 0.000058 mM for 2-(bicyclo[2.2.1]hept-2-ylamino)-5-(propan-2-yl)-1,3-thiazol-4(5H)-one (pH not specified in the publication, temperature not specified in the publication); 0.000227 mM for (S)-2-((1R,2R,4S)-bicyclo[2.2.1]heptan-2-ylamino)-5-isopropylthiazol-4(5H)-one (pH not specified in the publication, temperature not specified in the publication); 0.000329 mM for (R)-2-((1S,2S,4R)-bicyclo[2.2.1]heptan-2-ylamino)-5-isopropylthiazol-4(5H)-one (pH not specified in the publication, temperature not specified in the publication); 0.00077 mM for (R)-2-((1R,2R,4S)-bicyclo[2.2.1]heptan-2-ylamino)-5-isopropylthiazol-4(5H)-one (pH not specified in the publication, temperature not specified in the publication)
IC50: 0.0000101 mM for (S)-2-((1S,2S,4R)-bicyclo[2.2.1]heptan-2-ylamino)-5-isopropyl-5-methylthiazol-4(5H)-one (pH not specified in the publication, temperature not specified in the publication); 0.0000126 mM for 2-[(1S,2S,4R)-bicyclo[2.2.1]hept-2-ylamino]-5-methyl-5-(propan-2-yl)-1,3-thiazol-4(5H)-one (pH not specified in the publication, temperature not specified in the publication); 0.0000153 mM for (S)-2-((1S,2S,4R)-bicyclo[2.2.1]heptan-2-ylamino)-5-isopropylthiazol-4(5H)-one (pH not specified in the publication, temperature not specified in the publication); 0.0000286 mM for (S)-2-((1R,2R,4S)-bicyclo[2.2.1]heptan-2-ylamino)-5-isopropyl-5-methylthiazol-4(5H)-one (pH not specified in the publication, temperature not specified in the publication); 0.0000568 mM for (R)-2-((1S,2S,4R)-bicyclo[2.2.1]heptan-2-ylamino)-5-isopropyl-5-methylthiazol-4(5H)-one (pH not specified in the publication, temperature not specified in the publication); 0.000062 mM for (R)-2-((1R,2R,4S)-bicyclo[2.2.1]heptan-2-ylamino)-5-isopropyl-5-methylthiazol-4(5H)-one (pH not specified in the publication, temperature not specified in the publication); 0.000885 mM for (R)-2-((1S,2S,4R)-bicyclo[2.2.1]heptan-2-ylamino)-5-isopropylthiazol-4(5H)-one (pH not specified in the publication, temperature not specified in the publication); 0.000931 mM for (S)-2-((1R,2R,4S)-bicyclo[2.2.1]heptan-2-ylamino)-5-isopropylthiazol-4(5H)-one (pH not specified in the publication, temperature not specified in the publication); 0.001505 mM for (R)-2-((1R,2R,4S)-bicyclo[2.2.1]heptan-2-ylamino)-5-isopropylthiazol-4(5H)-one (pH not specified in the publication, temperature not specified in the publication)
Names used: 11beta-hydroxysteroid dehydrogenase type 1

Kim, C.H.; Ramu, R.; Ahn, J.H.; Bae, M.A.; Cho, Y.S. Fenofibrate but not fenofibric acid inhibits 11beta-hydroxysteroid dehydrogenase 1 in C2C12 myotubes (2010), Mol. Cell. Biochem., 344, 91-98.
Organisms: Mus musculus
Substrates and products: cortisone + NADPH + H+ -> cortisol + NADP+
Inhibitors (-): bezafibrate (23% inhibition at 0.01 mM, cell-based assay, pH not specified in the publication, temperature not specified in the publication); Clofibrate (18% inhibition at 0.01 mM, cell-based assay, pH not specified in the publication, temperature not specified in the publication); fenofibrate (82% inhibition at 0.01 mM, cell-based assay, pH not specified in the publication, temperature not specified in the publication); fenofibric acid (25% inhibition at 0.01 mM, cell-based assay, pH not specified in the publication, temperature not specified in the publication); fenofibric acid cyclohexyl ester (54% inhibition at 0.01 mM, cell-based assay, pH not specified in the publication, temperature not specified in the publication); fenofibric acid ethylester (85% inhibition at 0.01 mM, cell-based assay, pH not specified in the publication, temperature not specified in the publication); fenofibric acid isobutylester (75% inhibition at 0.01 mM, cell-based assay, pH not specified in the publication, temperature not specified in the publication); fenofibric acid isopropyl amide (54% inhibition at 0.01 mM, cell-based assay, pH not specified in the publication, temperature not specified in the publication); fenofibric acid n-butylester (64% inhibition at 0.01 mM, cell-based assay, pH not specified in the publication, temperature not specified in the publication); gemfibrozil (19% inhibition at 0.01 mM, cell-based assay, pH not specified in the publication, temperature not specified in the publication); WY-14643 (22% inhibition at 0.01 mM, cell-based assay, pH not specified in the publication, temperature not specified in the publication)
Ki: 0.0016 mM for fenofibrate (82% inhibition at 0.01 mM, cell-based assay, pH not specified in the publication, temperature not specified in the publication); 0.0031 mM for fenofibric acid isobutylester (75% inhibition at 0.01 mM, cell-based assay, pH not specified in the publication, temperature not specified in the publication); 0.0034 mM for fenofibric acid ethylester (85% inhibition at 0.01 mM, cell-based assay, pH not specified in the publication, temperature not specified in the publication); 0.0041 mM for fenofibric acid n-butylester (64% inhibition at 0.01 mM, cell-based assay, pH not specified in the publication, temperature not specified in the publication); 0.009 mM for fenofibric acid isopropyl amide (54% inhibition at 0.01 mM, cell-based assay, pH not specified in the publication, temperature not specified in the publication); 0.0091 mM for fenofibric acid cyclohexyl ester (54% inhibition at 0.01 mM, cell-based assay, pH not specified in the publication, temperature not specified in the publication)
Source tissue: C2C12 cell (differentiated into myotubes)
Names used: 11beta-hydroxysteroid dehydrogenase 1

Zhang, L.; Shen, Y.; Wang, F.; Leng, Y.; Liu, J.K. Rare merosesquiterpenoids from basidiomycete Craterellus odoratus and their inhibition of 11beta-hydroxysteroid dehydrogenases (2010), Phytochemistry, 71, 100-103.
Organisms: Homo sapiens, Mus musculus
Substrates and products: cortisone + NADPH + H+ -> cortisol + NADP+ [Mus musculus, Homo sapiens]
Cofactors: NADP+ [Mus musculus, Homo sapiens]
Inhibitors (-): (1S,2R,3S,5R,6R)-4-methylidene-1-([(1S,4aS,8aS)-2,5,5,8a-tetramethyl-1,4,4a,5,6,7,8,8a-octahydronaphthalen-1-yl]methyl)-7-oxabicyclo[4.1.0]heptane-2,3,5-triol [Homo sapiens, Mus musculus]; (1S,2R,5R,6R)-4-(hydroxymethyl)-1-([(1S,4aR,6S,8aR)-6-hydroxy-2,5,5,8a-tetramethyl-1,4,4a,5,6,7,8,8a-octahydronaphthalen-1-yl]methyl)-7-oxabicyclo[4.1.0]hept-3-ene-2,5-diol [Homo sapiens, Mus musculus]; (1S,2R,5R,6R)-4-(hydroxymethyl)-1-([(1S,4aS,8aS)-2,5,5,8a-tetramethyl-1,4,4a,5,6,7,8,8a-octahydronaphthalen-1-yl]methyl)-7-oxabicyclo[4.1.0]hept-3-ene-2,5-diol [Homo sapiens, Mus musculus]; (2E,4S)-4-hydroxy-5-[(1S,5S,6S)-6-(hydroxymethyl)-2-methylidenebicyclo[3.1.1]hept-6-yl]-2-methylpent-2-enoic acid [Homo sapiens, Mus musculus]; glycyrrhizinic acid [Homo sapiens, Mus musculus]
IC50: for (2E,4S)-4-hydroxy-5-[(1S,5S,6S)-6-(hydroxymethyl)-2-methylidenebicyclo[3.1.1]hept-6-yl]-2-methylpent-2-enoic acid (IC50 = 0.0031 mg/ml, pH not specified in the publication, temperature not specified in the publication) [Homo sapiens]; for (1S,2R,5R,6R)-4-(hydroxymethyl)-1-([(1S,4aR,6S,8aR)-6-hydroxy-2,5,5,8a-tetramethyl-1,4,4a,5,6,7,8,8a-octahydronaphthalen-1-yl]methyl)-7-oxabicyclo[4.1.0]hept-3-ene-2,5-diol (IC50 = 0.0035 mg/ml, pH not specified in the publication, temperature not specified in the publication) [Homo sapiens]; for (1S,2R,5R,6R)-4-(hydroxymethyl)-1-([(1S,4aS,8aS)-2,5,5,8a-tetramethyl-1,4,4a,5,6,7,8,8a-octahydronaphthalen-1-yl]methyl)-7-oxabicyclo[4.1.0]hept-3-ene-2,5-diol (IC50 = 0.0091 mg/ml, pH not specified in the publication, temperature not specified in the publication) [Homo sapiens]; for (1S,2R,3S,5R,6R)-4-methylidene-1-([(1S,4aS,8aS)-2,5,5,8a-tetramethyl-1,4,4a,5,6,7,8,8a-octahydronaphthalen-1-yl]methyl)-7-oxabicyclo[4.1.0]heptane-2,3,5-triol (IC50 = 0.0148 mg/ml, pH not specified in the publication, temperature not specified in the publication) [Homo sapiens]; for (2E,4S)-4-hydroxy-5-[(1S,5S,6S)-6-(hydroxymethyl)-2-methylidenebicyclo[3.1.1]hept-6-yl]-2-methylpent-2-enoic acid (IC50 = 0.0197 mg/ml, pH not specified in the publication, temperature not specified in the publication) [Mus musculus]; for (1S,2R,5R,6R)-4-(hydroxymethyl)-1-([(1S,4aS,8aS)-2,5,5,8a-tetramethyl-1,4,4a,5,6,7,8,8a-octahydronaphthalen-1-yl]methyl)-7-oxabicyclo[4.1.0]hept-3-ene-2,5-diol (IC50 = 0.0363 mg/ml, pH not specified in the publication, temperature not specified in the publication) [Mus musculus]; for (1S,2R,5R,6R)-4-(hydroxymethyl)-1-([(1S,4aR,6S,8aR)-6-hydroxy-2,5,5,8a-tetramethyl-1,4,4a,5,6,7,8,8a-octahydronaphthalen-1-yl]methyl)-7-oxabicyclo[4.1.0]hept-3-ene-2,5-diol (IC50 = 0.0548 mg/ml, pH not specified in the publication, temperature not specified in the publication) [Mus musculus]; for (1S,2R,3S,5R,6R)-4-methylidene-1-([(1S,4aS,8aS)-2,5,5,8a-tetramethyl-1,4,4a,5,6,7,8,8a-octahydronaphthalen-1-yl]methyl)-7-oxabicyclo[4.1.0]heptane-2,3,5-triol (IC50 = 0.0933 mg/ml, pH not specified in the publication, temperature not specified in the publication) [Mus musculus]; 0.0000186 mM for glycyrrhizinic acid (pH not specified in the publication, temperature not specified in the publication) [Homo sapiens]; 0.0000295 mM for glycyrrhizinic acid (pH not specified in the publication, temperature not specified in the publication) [Mus musculus]
Localisation: microsome [Mus musculus, Homo sapiens]
Cloning: expressed in HEK-293 cell [Mus musculus, Homo sapiens]
Names used: 11beta-hydroxysteroid dehydrogenase type 1 [Mus musculus, Homo sapiens]

Webster, S.P.; Binnie, M.; McConnell, K.M.; Sooy, K.; Ward, P.; Greaney, M.F.; Vinter, A.; Pallin, T.D.; Dyke, H.J.; Gill, M.I.; Warner, I.; Seckl, J.R.; Walker, B.R. Modulation of 11beta-hydroxysteroid dehydrogenase type 1 activity by 1,5-substituted 1H-tetrazoles (2010), Bioorg. Med. Chem. Lett., 20, 3265-3271.
Organisms: Homo sapiens, Mus musculus
Protein: HSD11B1 (P28845) [Homo sapiens]; Hsd11b1 (P50172) [Mus musculus]
Inhibitors (-): 1-(3,4-dimethoxyphenyl)-2-[(1-phenyl-1H-tetrazol-5-yl)sulfanyl]ethanone (poor stability in liver microsomes) [Homo sapiens]; 1-phenyl-2-[(1-phenyl-1H-tetrazol-5-yl)sulfanyl]ethanone (poor stability in liver microsomes) [Homo sapiens]; 3-[1-(3-chlorophenyl)-1H-tetrazol-5-yl]-1-phenylpropan-1-one (moderate stability in liver microsomes) [Homo sapiens]; 3-[1-(3-chlorophenyl)-1H-tetrazol-5-yl]-1-phenylpropan-1-one (displays good levels of inhibition in liver, subcutaneous adipose tissue and brain following an oral dose) [Mus musculus]
IC50: 0.000114 mM for 3-[1-(3-chlorophenyl)-1H-tetrazol-5-yl]-1-phenylpropan-1-one (pH 7.0, 22°C, cellular assay) [Homo sapiens]; 0.000116 mM for 1-(3,4-dimethoxyphenyl)-2-[(1-phenyl-1H-tetrazol-5-yl)sulfanyl]ethanone (pH 7.0, 22°C, cellular assay) [Homo sapiens]; 0.000257 mM for 1-phenyl-2-[(1-phenyl-1H-tetrazol-5-yl)sulfanyl]ethanone (pH 7.0, 22°C, cellular assay) [Homo sapiens]
Cloning: expression in HEK-293 cells [Homo sapiens]

Venier, O.; Pascal, C.; Braun, A.; Namane, C.; Mougenot, P.; Crespin, O.; Pacquet, F.; Mougenot, C.; Monseau, C.; Onofri, B.; Dadji-Faihun, R.; Leger, C.; Ben-Hassine, M.; Van-Pham, T.; Ragot, J.L.; Philippo, C.; Guessregen, S.; Engel, C.; Farjot, G.; Noah, L.; Maniani, K.; Nicolai, E. Pyrrolidine-pyrazole ureas as potent and selective inhibitors of 11beta-hydroxysteroid-dehydrogenase type 1 (2011), Bioorg. Med. Chem. Lett., 21, 2244-2251.
Organisms: Homo sapiens, Mus musculus
Protein: HSD11B1 (P28845) [Homo sapiens]; Hsd11b1 (P50172) [Mus musculus]
Substrates and products: cortisol + NAD+ -> cortisone + NADH + H+ [Homo sapiens, Mus musculus]
Inhibitors (-): 2,3-dihydro-4H-1,4-benzoxazin-4-yl[3-(1H-pyrazol-4-yl)pyrrolidin-1-yl]methanone (good stability in liver microsomes, excellent potency on both human and mouse enzymes and good estimated intestinal permeability) [Homo sapiens, Mus musculus]; 3,4-dihydroquinoxalin-1(2H)-yl[3-(1H-pyrazol-4-yl)pyrrolidin-1-yl]methanone (good stability in liver microsomes, excellent potency on both human and mouse enzymes and good estimated intestinal permeability) [Homo sapiens, Mus musculus]; 4-[4-[[3-(1H-pyrazol-4-yl)pyrrolidin-1-yl]carbonyl]-3,4-dihydroquinoxalin-1(2H)-yl]benzonitrile (high metabolic lability) [Homo sapiens, Mus musculus]; [4-[5-(4-methoxyphenyl)pyrimidin-2-yl]-3,4-dihydroquinoxalin-1(2H)-yl][3-(1H-pyrazol-4-yl)pyrrolidin-1-yl]methanone (potent inhibitor with a high permeability value, and low metabolic lability in mouse and human microsomes) [Homo sapiens]; [4-[5-(4-methoxyphenyl)pyrimidin-2-yl]-3,4-dihydroquinoxalin-1(2H)-yl][3-(1H-pyrazol-4-yl)pyrrolidin-1-yl]methanone (potent inhibitor with a high permeability value, and low metabolic lability in mouse and human microsomes, significant inhibition of isoform 11beta-HSD1 in both the liver and fat tissue of mice, 2 h after oral administration at 30 mg/kg) [Mus musculus]
IC50: 0.000007 mM for 3,4-dihydroquinoxalin-1(2H)-yl[3-(1H-pyrazol-4-yl)pyrrolidin-1-yl]methanone (pH not specified in the publication, temperature not specified in the publication) [Homo sapiens]; 0.000027 mM for 2,3-dihydro-4H-1,4-benzoxazin-4-yl[3-(1H-pyrazol-4-yl)pyrrolidin-1-yl]methanone (pH not specified in the publication, temperature not specified in the publication) [Homo sapiens]; 0.000037 mM for 4-[4-[[3-(1H-pyrazol-4-yl)pyrrolidin-1-yl]carbonyl]-3,4-dihydroquinoxalin-1(2H)-yl]benzonitrile (pH not specified in the publication, temperature not specified in the publication) [Homo sapiens]; 0.000043 mM for [4-[5-(4-methoxyphenyl)pyrimidin-2-yl]-3,4-dihydroquinoxalin-1(2H)-yl][3-(1H-pyrazol-4-yl)pyrrolidin-1-yl]methanone (pH not specified in the publication, temperature not specified in the publication) [Homo sapiens]; 0.000049 mM for [4-[5-(4-methoxyphenyl)pyrimidin-2-yl]-3,4-dihydroquinoxalin-1(2H)-yl][3-(1H-pyrazol-4-yl)pyrrolidin-1-yl]methanone (pH not specified in the publication, temperature not specified in the publication) [Mus musculus]; 0.000055 mM for 3,4-dihydroquinoxalin-1(2H)-yl[3-(1H-pyrazol-4-yl)pyrrolidin-1-yl]methanone (pH not specified in the publication, temperature not specified in the publication) [Mus musculus]; 0.000075 mM for 4-[4-[[3-(1H-pyrazol-4-yl)pyrrolidin-1-yl]carbonyl]-3,4-dihydroquinoxalin-1(2H)-yl]benzonitrile (pH not specified in the publication, temperature not specified in the publication) [Mus musculus]; 0.00049 mM for 2,3-dihydro-4H-1,4-benzoxazin-4-yl[3-(1H-pyrazol-4-yl)pyrrolidin-1-yl]methanone (pH not specified in the publication, temperature not specified in the publication) [Mus musculus]